Reaction: 8-amino-7-oxononanoic acid zwitterion (CHEBI:57532) + S-adenosyl-L-methionine zwitterion (CHEBI:59789) => S-adenosyl-4-methylthio-2-oxobutanoate (CHEBI:16490) + 7,8-diaminononanoate cation (CHEBI:58500)

Catalytic residues:
- Tyr17 (Tyr17 in PDB 1dty chain A, CATH 3.90.1150.10): electrostatic stabiliser, hydrogen bond acceptor, hydrogen bond donor, steric role
- Tyr144 (Tyr144 in PDB 1dty chain A, CATH 3.40.640.10): hydrogen bond acceptor, steric role, van der waals interaction
- Asp245 (Asp245 in PDB 1dty chain A, CATH 3.40.640.10): electrostatic stabiliser, hydrogen bond acceptor, increase basicity, steric role
- Lys274 (Lys274 in PDB 1dty chain A, CATH 3.40.640.10): covalently attached, electron pair acceptor, electron pair donor, hydrogen bond acceptor, hydrogen bond donor, nucleofuge, nucleophile, proton acceptor, proton donor

Mechanism proposal 1 (rating 3 of 3): Catalysis proceeds by a classical ping-pong bi-bi reaction mechanism. In the first steps, as in other PLP-dependent enzymes, the substrate SAM replaces Lys274 on the PLP-cofactor. Lys274 then deprotonates the CH adjacent to the bound amine, resulting in double bond rearrangement as the PLP acts as an electron sink. The PLP feeds the electrons back, resulting in the C=C attached to the aromatic ring deprotonates Lys274. Lys274 deprotonates water, which initiates a nucleophilic attack on the carbon of the C=N group in an addition reaction. The secondary amine deprotonates the attached hydroxyl group, initiating an elimination which releases S-adenosyl-4-methylthio-2-oxobutanoate. In the second phase, a Schiff base is formed between the free cofactor and 8-amino-7-oxononanoate. Lys274 then deprotonates the CH2 adjacent to the nitrogen, resulting in double bond rearrangement as the PLP acts as an electron sink. The PLP feeds the electrons back, the N+=C bond deprotonates Lys274. In the final steps of the reaction, Lys274 initiates a transaldimination resulting in the regenerated PLP cofactor and release of the 7,8-diaminononanoate poduct.
Step 1. The amine of the substrate SAM attacks the PLP cofactor in a nucleophilic addition and the bound Lys274 deprotonates the newly attached amine.
Step 2. The secondary amine that results from the initial attack initiates an elimination of the covalently bound lysine, resulting in free PLP and lysine in a neutral state.
Step 3. Lys274 deprotonates the CH adjacent to the bound amine, resulting in double bond rearrangement as the PLP acts as an electron sink.
Step 4. The PLP feeds the electrons back, resulting in the C=C attached to the aromatic ring deprotonates Lys274.
Step 5. Lys274 deprotonates water, which initiates a nucleophilic attack on the carbon of the C=N group in an addition reaction.
Step 6. The secondary amine deprotonates the attached hydroxyl group, initiating an elimination which releases S-adenosyl-4-methylthio-2-oxobutanoate.
Step 7. The amine of PMP initiates a nucleophilic attack on the carbonyl carbon of 8-amino-7-oxononanoate. The oxyanion deprotonates the newly formed secondary amine in the first step of a Schiff base formation.
Step 8. The secondary amine initiates an elimination, forming the Schiff base and releasing water with concomitant deprotonation of Lys274.
Step 9. Lys274 deprotonates the CH2 adjacent to the nitrogen, resulting in double bond rearrangement as the PLP acts as an electron sink.
Step 10. The PLP feeds the electrons back, the N+=C bond deprotonates Lys274.
Step 11. The amine of Lys274 attacks the PLP in a nucleophilic addition reaction, the secondary amine of the attached substrate reprotonates from the bound Lys274.
Step 12. The secondary amine that results from the initial attack initiates an elimination of the covalently bound product, resulting in 7,8-diaminononanoate and the regenerated PLP cofactor.
Chemical components: bimolecular nucleophilic addition, enzyme-substrate complex formation, intermediate terminated, native state of cofactor regenerated, overall product formed, native state of enzyme regenerated, enzyme-substrate complex cleavage, unimolecular elimination by the conjugate base, intermediate collapse, dehydration, cofactor used, overall reactant used, schiff base formed, intermediate formation, proton transfer, intramolecular elimination
References: (PMID:12379100); (PMID:14756557); (PMID:10452893); (PMID:21182990)

The enzyme is adenosylmethionine--8-amino-7-oxononanoate transaminase (EC 2.6.1.62), M-CSA entry 249. Reference protein: bioA (P12995) of Escherichia coli (strain K12).
Adenosylmethionine--8-amino-7-oxononanoate transaminase (BioA) is a PLP-dependent enzyme that functions in biotin synthesis. It utilises S-adenosyl-L-methionine (SAM) to transaminate the biotin precurson 7-keto-8-aminopelargonic acid and form the next intermediate in the pathway, 7, 8-diaminopelargonic acid. It is the only animotransferase known to utilise SAM as an amino donor. S-adenosylhomocysteine can also act as donor. SAM is a costly metabolite, however, due to the fact that the aminotransferase-catalyzed reactions are most efficient when the pKa of the substrate and the enzyme are separated, SAM may be the only substrate available with an appropriate pKa [PMID:12379100].
